EC 5.3.4.1: protein disulfide-isomerase (BRENDA) (part 6 of 20)
Reaction: catalyses the rearrangement of -S-S- bonds in proteins

Substrates and products (continued):
- Proteins -> Proteins (eduction of insulin and oxidative folding of ribonuclease A; product: with correct disulfide bonds); Rattus norvegicus [Gilbert 1991]
- Proteins -> Proteins (incorrectly disulfide-linked Bowman Birk soybean trypsin; product: with correct disulfide bonds); Glycine max [Kainuma 1995]
- Proteins -> Proteins (incorrectly disulfide-linked RNAse; product: with correct disulfide bonds); Glycine max, Rattus norvegicus [Kainuma 1995, Gilbert 1998]
- Proteins -> Proteins (incorrectly disulfide-linked bovine pancreatic ribonuclease; product: with correct disulfide bonds); Gallus gallus [Kivirikko 1987]
- Proteins -> Proteins (incorrectly disulfide-linked lysozyme; product: with correct disulfide bonds); Glycine max [Kainuma 1995]
- Proteins -> Proteins (incorrectly disulfide-linked ribonuclease; product: with correct disulfide bonds); Bos taurus [Lambert 1983]
- Proteins -> Proteins (native, reduced or with wrong disulfide bonds; product: with correct disulfide bonds); Homo sapiens, Rattus norvegicus, Bos taurus, Escherichia coli, Klebsiella aerogenes, Pseudomonas aeruginosa, Pseudomonas stutzeri, Proteus mirabilis, Methylophilus methylotrophus, Providencia sp., Triticum aestivum, Gallus gallus, Ovis aries, Mus musculus, Mammalia, Canis lupus familiaris, Ricinus communis, Humicola insolens, Aspergillus niger, Schistosoma mansoni, Glycine max, Oryctolagus cuniculus, Saccharomyces cerevisiae, Chlamydomonas reinhardtii, Dickeya chrysanthemi, Bacteria, eukaryota [Freedman 1988, Barth 1988, Pihlajaniemi 1987, Kaetzel 1987, Darby 1995, Lambert 1985, Hillson 1984, Lambert 1984, De Azevedo 1984, Brockway 1984, Lambert 1983, Mills 1983, Lambert 1982, Brockway 1982, Roden 1982, Hillson 1980, Hawkins 1976, Paver 1988a, Freedman 1989a, Chen 1995, Shimoni 1995, Bourdi 1995, Coughlan 1996, Gilbert 1991, Paver 1988b]
- Proteins -> Proteins (native, reduced or with wrong disulfide bonds; product: with correct disulfide bonds); further papers [Rowling 1994, Sugiyama 1993, Ngiam 1997, Finken 1994, Waheed 1997, Freedman 1989b, Ibbetson 1976, Darby 1996, Morjana 1991, Desilva 1996, Martin 1993, Kainuma 1995, Lebeche 1994, Webster 1995, Parry 1995, Myllylä 1983, Hawkins 1991, Kaska 1990, Safran 1991, Gilbert 1998, Kajino 1998, Wunderlich 1993, Mizunaga 1990, Shevchik 1994, Missiakas 1995]
- Proteins -> Proteins (native, reduced or with wrong disulfide bonds; product: with correct disulfide bonds); further papers [Kaderbhai 1985, Drazic 1977, Tasanen 1988, Mandel 1993, Elliott 1998, Guthapfel 1996, Tsibris 1989, Horiuchi 1989, Noiva 1994, Ohba 1977, Kivirikko 1987]
- Proteins -> Proteins (refolding and activation of human carbonic anhydrase IV, GSSG promotes the activation; product: with correct disulfide bonds); Escherichia coli [Waheed 1997]
- Proteins -> Proteins (refolding of scrambled lysosyme; product: with correct disulfide bonds); Humicola insolens [Kajino 1998]
- Proteins -> Proteins (refolding of scrambled ribonuclease; product: with correct disulfide bonds); Humicola insolens, Saccharomyces cerevisiae, Homo sapiens [Kajino 1998, Mizunaga 1990, Tsibris 1989]
- Proteins native, reduced or with wrong disulfide bonds; products: Proteins with correct disulfide bonds; Gallus gallus [Koivu 1987]
- reduced bovine pancreatic trypsin inhibitor -> oxidized bovine pancreatic trypsin inhibitor (gPDI-2, no cativity with gPDI-1 and gPDI-3); Giardia intestinalis [Knodler 1999]
- reduced Ero1alpha -> oxidized Ero1alpha; Homo sapiens [Freedman 2017]
- reduced glutathione peroxidase 7 -> oxidized glutathione peroxidase 7; Homo sapiens [Freedman 2017]
- reduced glutathione peroxidase 8 -> oxidized glutathione peroxidase 8; Homo sapiens [Freedman 2017]
- reduced ribonuclease -> ? (refolding of reduced ribonuclease in presence of glutathione, isomerase activity of PDI); Rattus norvegicus [Solovyov 2004]
- reduced RNase A -> RNase A; Bombyx mori [Goo 2008b]
- refolding of RNase -> ? (renaturation of reduced RNase); Saccharomyces cerevisiae [Xiao 2004]
- rhodanese -> ? (chaperone activity); Homo sapiens [Kimura 2004]
- rhodanese -> ? (prevention of rhodanese degeneration, chaperone activity); Saccharomyces cerevisiae, Saccharomyces cerevisiae trg1/TRG1 [Kimura 2004]
- rhodanese -> ? (the protein substrate is devoid of disulfide bonds, chaperone activity); Plasmodium falciparum [Mouray 2007]
- riboflavin binding protein -> ? (protein disulfide isomerase and quiescin-sulfhydryl oxidase cooperate in vitro to generate native pairings in substrates ribonuclease A, with four disulfide bonds and 105 disulfide isomers of the fully oxidized protein, and avian riboflavin binding protein, with nine disulfide bonds and more than 34 million corresponding disulfide pairings. The isomerase is not a significant substrate of quiescin-sulfhydryl oxidase. Both reduced RNase and riboflavin binding protein can be efficiently refolded in an aerobic solution containing micromolar concentrations of reduced PDI and nanomolar levels of quiescin-sulfhydryl oxidase without any added oxidized PDI or glutathione redox buffer. In the absence of either quiescin-sulfhydryl oxidase or redox buffer, the fastest refolding of riboflavin binding protein is accomplished with excess reduced PDI and just enough oxidized PDI to generate nine disulfides in the protein client); Homo sapiens [Rancy 2008]
- ribonuclease + dithiothreitol -> ?; Bos taurus [Hillson 1980]
- ribonuclease -> ?; Triticum aestivum [De Azevedo 1984]
- ribonuclease -> ? (refolding of ribonuclease, isomerase activity, renaturation of reduced ribonuclease, in presence of GSH and GSSG); Saccharomyces cerevisiae [Wilkinson 2005]
- ribonuclease A -> ? (protein disulfide isomerase and quiescin-sulfhydryl oxidase cooperate in vitro to generate native pairings in ribonuclease A, with four disulfide bonds and 105 disulfide isomers of the fully oxidized protein, and avian riboflavin binding protein, with nine disulfide bonds and more than 34 million corresponding disulfide pairings. The isomerase is not a significant substrate of quiescin-sulfhydryl oxidase. Both reduced RNase and riboflavin binding protein can be efficiently refolded in an aerobic solution containing micromolar concentrations of reduced PDI and nanomolar levels of quiescin-sulfhydryl oxidase without any added oxidized PDI or glutathione redox buffer); Homo sapiens [Rancy 2008]
- ribonuclease T1 -> ?; Homo sapiens [Watanabe 2014]
- ricin -> ? (reductive activation of ricin and ricin A-chain immunotoxins, assay system involving thioredoxin reductase and NADPH, overview); Bos taurus [Bellisola 2004]
- ricin A-chain immunotoxins -> ? (reductive activation of ricin and ricin A-chain immunotoxins, assay system involving thioredoxin reductase and NADPH, overview); Bos taurus [Bellisola 2004]
- RNase -> ?; Homo sapiens [Langenbach 1999]
- RNase -> ? (refolding of RNase, renaturation of reduced and of scrambled RNase with almost equal activity); Saccharomyces cerevisiae [Tian 2006]
- RNase -> ? (refolding of RNase, renaturation of reduced bovine pancreatic RNase); Escherichia coli [Hiniker 2005]
- RNase -> ? (the enzyme is able to renature the denatured and reduced RNase); Mus musculus [Sobierajska 2014]
- RNase A + DTT -> ? (the enzyme contains a WCGHCK active site); Haemaphysalis longicornis [Liao 2007]
- RNase A + DTT -> ? (the enzyme contains a WCGHCQ active site); Haemaphysalis longicornis [Liao 2007]
- RNase A -> ?; Bos taurus, Populus trichocarpa x Populus deltoides [Fernandes 2011, Selles 2017]
- RNase A -> ? (PDI catalyzes the refolding of denatured bovine RNase A. The protein disulfide isomerase exhibits a saturable, substrate binding site. NMR structural analysis of peptide binding pocket of b and b' domains, overview); Homo sapiens [Denisov 2009]
- RNase A -> ? (PDI exhibits isomerase activity with RNase A); Homo sapiens [Wang 2010]
- RNase A -> ? (oxidase activity of PDI); Entamoeba histolytica [Ramos 2011]
- RNase A -> ? (reconstitution of the Ero1-Lalpha/protein disulfide isomerase oxidative folding system in vitro. The a' domain of protein disulfide isomerase is much more active than the a domain in Ero1-Lalpha-mediated folding. The minimal element for binding to Ero1-Lalpha are core element b, linker x and the a domain); Homo sapiens [Wang 2009]
- RNase A -> ? (reduced and denatured substrate from bovine pancreas); Rattus norvegicus [Hiroi 2006]
- RNase A -> ? (reduced and denatured substrate, oxidase/isomerase activity on the refolding of the substrate); Plasmodium falciparum [Mouray 2007]
- RNase B -> ? (the ability of the ERp57-calnexin complex to mediate folding of 3H-labeled RNase B is completely dependent on a functional interaction between ERp57 and calnexin, overview); Homo sapiens [Kozlov 2006]
- scrambled reoxidized lysozyme -> ? (isomerase activity of PDI); Entamoeba histolytica [Ramos 2011]
- scrambled ribonuclease -> ?; Bos taurus, Humicola insolens [Kajino 1998]
- scrambled RNAse + 2-mercaptoethanol -> ?; Saccharomyces cerevisiae, Bos taurus [Mizunaga 1990]
- scrambled RNAse + cysteine -> ?; Saccharomyces cerevisiae, Bos taurus [Mizunaga 1990]
- scrambled RNAse + dithiothreitol -> ?; Bos taurus [Mizunaga 1990]
- scrambled RNAse -> ?; Leishmania amazonensis [Hong 2007]
- scrambled RNAse A -> ? (the enzyme catalyzes intramolecular disulfide interchange in scrambled RNase A and restores both native disulfide pairing and ribonuclease activity); Saccharolobus solfataricus, Saccharolobus solfataricus P2 [Pedone 2006]
- scrambled RNase A -> RNase A; Bombyx mori [Goo 2008b]
- sRNase -> ?; Homo sapiens [Schwaller 2003]
- tachyplesin I -> ?; Homo sapiens [Watanabe 2014]
- TAMRAX3CX4CX2-CONH2 -> ?; Bos taurus [Fernandes 2011]
- thrombospondin-1 + alpha-thrombin + antithrombin III -> thrombospondin-1-S-S-alpha-thrombin-S-S-antithrombin III (PDI catalyzes formation of disulfide linked complexes of thrombospondin); Homo sapiens [Milev 1999]
- tissue factor -> ? (recombinant wild-type and mutant TFs expressed in Escherichia coli, PDI is a functional oxidoreductase and exhibits both protein disulfide isomerase and chaperone activity, PDI facilitates ternary complex formation and substrate Turnover, overview); Homo sapiens [Versteeg 2007]
- tyramine-S-S-poly(D-lysine) -> tyramine-SH + HS-poly(D-lysine); Bos taurus [Gallina 2002]
- unfolded acidic phospholipase A2 -> refolded acidic phospholipase A2 (PDI at a molar ratio to acidic phospholipase A2 of 0.1 increases the reactivation of reduced and denatured acidic phospholipase A2 from 4% to 15%); Sus scrofa [Wang 2002]
- unfolded bovine pancreatic ribonuclease A + oxidized glutathione -> refolded bovine pancreatic ribonuclease A + reduced glutathione (oxidative folding of RNase A, 12fold rate acceleration in the presence of PDI); Bos taurus [Shin 2000]
- unfolded bovine pancreatic trypsin inhibitor -> folded bovine pancreatic trypsin inhibitor; Giardia intestinalis [Knodler 1999]
- unfolded bovine pancreatic trypsin inhibitor -> refolded bovine pancreatic trypsin inhibitor; Homo sapiens, Oryctolagus cuniculus, Echinoidea [Lucero 1999]
- unfolded bovine pancreatic trypsin inhibitor -> refolded bovine pancreatic trypsin inhibitor + oxidized glutathione (oxidative refolding of denatured bovine pancreatic trypsin inhibitor); Saccharomyces cerevisiae [Westphal 1999]
- unfolded disulfide-bonded protein -> refolded disulfide-bonded protein; Homo sapiens [Klappa 2000]
- unfolded insulin + reduced glutathione -> refolded insulin + oxidized glutathione; Homo sapiens [Lucero 1999]
- unfolded insulin -> folded insulin; Giardia intestinalis [Knodler 1999]
- unfolded insulin -> refolded insulin; Sus scrofa [Churchich 1999]
- unfolded insulin beta-chain -> refolded insulin beta-chain; Rattus norvegicus [Nardai 2001]
- unfolded lysozyme -> refolded lysozyme (oxidative refolding of reduced and denatured lysozyme in glutathione redox buffer); Saccharomyces cerevisiae [Katiyar 2001]
- unfolded mitochondrial malate dehydrogenase -> refolded mitochondrial malate dehydrogenase (maximum refolding when the PDI concentration is 20fold higher than the malate dehydrogenase concentration); Sus scrofa [Cheung 1999]
- unfolded pro-carboxypeptidase Y -> refolded pro-carboxypeptidase Y; Saccharomyces cerevisiae [Westphal 1999]
- unfolded proinsulin -> refolded proinsulin (PDI acts both as a chaperone and as an isomerase during folding and disulfid bond formation of proinsulin, chaperone and isomerization activity is required at the beginning of proinsulin folding, the late refolding process only depends on the isomerase activity); Homo sapiens [Winter 2002]
- unfolded RNase -> refolded RNase; Homo sapiens, Bos taurus [Wang 1999, Lumb 2002, Darby 1999, Horibe 2002, Langenbach 1999]
- unfolded RNase -> refolded RNase (oxidative folding of RNase); Homo sapiens [Essex 2001]
- unfolded RNase A + reduced glutathione -> refolded RNase A + oxidized glutathione; Bos taurus [Fujita 2001]
- unfolded RNase A -> refolded RNase; Sus scrofa [Churchich 2000]
- unfolded RNase A -> refolded RNase A; Bos taurus, Homo sapiens [Horibe 2001, Narindrasorasak 2003, Mayumi 2000, Kemmink 1999]
- unfolded RNase A -> refolded RNase A (PDI binds to DNA and may be involved in DNA-nuclear matrix anchoring); Homo sapiens [VanderWaal 2002]

References:
[Freedman 1988] Freedman, R.B.; Hawkins, H.C.; Murant, S.J.; Reid, L. Protein disulphide-isomerase: a homologue of thioredixin implicated in the biosynthesis of secretory proteins (1988), Biochem. Soc. Trans., 16, 96-99.
[Barth 1988] Barth, P.T.; Bust, C.; Hawkins, H.C.; Freedman, R.B. Protein disulphide-isomerase activity in bacterial osmotic shock preparations (1988), Biochem. Soc. Trans., 16, 57.
[Koivu 1987] Koivu, J.; Myllylä, R.; Kivirikko, K.I. A simple procedure for the isolation of protein disulphide-isomerase (1987), Biochem. J., 237, 237-239.
[Pihlajaniemi 1987] Pihlajaniemi, T.; Helaakoski, T.; Tasanen, K.; Myllylä, R.; Huhtala, M.L.; Koivu, J.; Kivirikko, K.I. Molecular cloning of the beta-subunit of human prolyl 4-hydroxylase. This subunit and protein disulfide isomerase are products of the same gene (1987), EMBO J., 6, 643-649.
[Kaetzel 1987] Kaetzel, C.S.; Rao, C.K.; Lamm, M.E. Protein disulphide-isomerase from human placenta and rat liver (1987), Biochem. J., 241, 39-47.
[Darby 1995] Darby, N.J.; Creighton, T.E. Functional properties of the individual thioredoxin-like domains of protein disulfide isomerase (1995), Biochemistry, 34, 11725-11735.
[Lambert 1985] Lambert, N.; Freedman, R.B. The latency of rat liver microsomal protein disulphide-isomerase (1985), Biochem. J., 228, 635-645.
[Hillson 1984] Hillson, D.A.; Lambert, N.; Freedman, R.B. Formation and isomerization of disulfide bonds in proteins: protein disulfide-isomerase (1984), Methods Enzymol., 107, 281-294.
[Lambert 1984] Lambert, N.; Freedman, R.B. Chemical modification of essential residues in purified rat liver protein disulphide-isomerase (1984), Biochem. Soc. Trans., 12, 1042.
[De Azevedo 1984] De Azevedo, G.M.V.; Brockway, B.E.; Freedman, R.B.; Greenwell, P.; Roden, L.T. Protein disulphide-isomerase of mature and developing wheat (1984), Biochem. Soc. Trans., 12, 1043.
[Brockway 1984] Brockway, B.E.; Freedman, R.B. Protein disulphide-isomerase of chick-embryo tendon (1984), Biochem. J., 219, 51-59.
[Lambert 1983] Lambert, N.; Freedman, R.B. Structural properties of homogeneous protein disulphide-isomerase from bovine liver purified by a rapid high-yielding procedure (1983), Biochem. J., 213, 225-234.
[Mills 1983] Mills, E.N.C.; Lambert, N.; Freedman, R.B. Identification of protein disulphide-isomerase as a major acidic polypeptide in rat liver microsomal membranes (1983), Biochem. J., 213, 245-248.
[Lambert 1982] Lambert, N.; Freedman, R.B. Modified procedure for rapid purification of protein disulphide-isomerase from bovine liver (1982), Biochem. Soc. Trans., 10, 113-114.
[Brockway 1982] Brockway, B.E.; Foster, S.J.; Freedman, R.B.; Hillson, D.A. The distribution of protein disulphide-isomerase activity in mammalian tissues (1982), Biochem. Soc. Trans., 10, 115-116.
[Roden 1982] Roden, L.T.; Miflin, B.J.; Freedman, R.B. Protein disulphide-isomerase is located in the endoplasmic reticulum of developing wheat endosperm (1982), FEBS Lett., 138, 121-124.
[Hillson 1980] Hillson, D.A.; Freedman, R.B. Resolution of protein disulphide-isomerase and glutathione-insulin transhydrogenase activities by covalent chromatography (1980), Biochem. J., 191, 373-388.
[Hawkins 1976] Hawkins, H.C.; Freedman, R.B. Thiol-protein disulphide oxidoreductases. Differences between protein disulphide-isomerase and glutathione-insulin transhydrogenase activities in ox liver (1976), Biochem. J., 159, 385-393.
[Paver 1988a] Paver, J.L.; Freedman, R.B.; Parkhouse, R.M.E. Induction of protein disulphide-isomerase during lymphocyte activation and maturation (1988), Biochem. Soc. Trans., 16, 56.
[Freedman 1989a] Freedman, R.B. Protein disulfide isomerase: multiple roles in the modification of nascent secretory proteins (1989), Cell, 57, 1069-1072.
[Chen 1995] Chen, K.; Detwiler, T.C.; Essex, D.W. Characterization of protein disulfide isomerase released from activated platelets (1995), Br. J. Haematol., 90, 425-431.
[Shimoni 1995] Shimoni, Y.; Zhu, X.; Levanony, H.; Segal, G.; Galili, G. Purification, characterization, and intracellular localization of glycosylated protein disulfide isomerase from wheat grains (1995), Plant Physiol., 108, 327-335.
[Bourdi 1995] Bourdi, M.; Demady, D.; Martin, J.L.; Jabbour, S.K.; Martin, B.M.; George, J.W.; Pohl, L.R. cDNA cloning and baculovirus expression of the human liver endoplasmic reticulum P58: characterization as a protein disulfide isomerase isoform, but not as a protease or a carnitine acyltransferase (1995), Arch. Biochem. Biophys., 323, 397-403.
[Coughlan 1996] Coughlan, S.J.; Hastings, C.; Winfrey, R.J. Molecular characterization of plant endoplasmic reticulum. Identification of protein disulfide-isomerase as the major reticuloplasmin (1996), Eur. J. Biochem., 235, 215-224.
[Gilbert 1991] Gilbert, H.F.; Kruzel, M.L.; Lyles, M.M.; Harper, J.W. Expression and purification of recombinant rat protein disulfide isomerase from Escherichia coli (1991), Protein Expr. Purif., 2, 194-198.
[Paver 1988b] Paver, J.L.; Freedman, R.B.; Hortsch, M.; Meyer, D. Specific release of protein disulphide-isomerase from pancreatic microsomal membranes (1988), Biochem. Soc. Trans., 16, 58.
[Rowling 1994] Rowling, P.J.E.; McLaughlin, S.H.; Pollock, G.S.; Freedman, R.B. A single purification procedure for the major resident proteins of the ER lumen: endoplasmin, BiP, calreticulin, and protein disulfide isomerase (1994), Protein Expr. Purif., 5, 331-336.
[Sugiyama 1993] Sugiyama, H.; Idekoba, C.; Kajino, T.; Hoshino, F.; Asami, O.; Yamada, Y.; Udaka, S. Purification of protein disulfide isomerase from a thermophilic fungus (1993), Biosci. Biotechnol. Biochem., 57, 1704-1707.
[Ngiam 1997] Ngiam, C.; Jeenes, D.J.; Archer, D.B. Isolation and characterisation of a gene encoding protein disulphide isomerase, pdiA, from Aspergillus niger (1997), Curr. Genet., 31, 133-138.
[Finken 1994] Finken, M.; Sobek, A.; Symmons, P.; Kunz, W. Characterization of the complete protein disulfide isomerase gene of Schistosoma mansoni and identification of the tissue of its expression (1994), Mol. Biochem. Parasitol., 640, 135-144.
[Waheed 1997] Waheed, A.; Pham, T.; Won, M.; Okuyama, T.; Sly, W.S. Human carbonic anhydrase IV: in vitro activation and purification of disulfide-bonded enzyme following expression in Escherichia coli (1997), Protein Expr. Purif., 9, 279-287.
[Freedman 1989b] Freedman, R.B.; Bulleid, N.J.; Hawkins, H.C.; Paver, J.L. Role of protein disulphide-isomerase in the expression of native proteins (1989), Biochem. Soc. Symp., 55, 167-192.
[Ibbetson 1976] Ibbetson, A.L.; Freedman, R.B. Thiol-protein disulphide oxidoreductases. Assay of microsomal membrane-bound glutathione-insulin transhydrogenase and comparison with protein disulphide-isomerase (1976), Biochem. J., 159, 377-384.
[Darby 1996] Darby, N.J.; Kemmink, J.; Creighton, T.E. Identifying and characterizing a structural domain of protein disulfide isomerase (1996), Biochemistry, 35, 10517-10528.
[Morjana 1991] Morjana, N.A.; Gilbert, H.F. Effect of protein and peptide inhibitors on the activity of protein disulfide isomerase (1991), Biochemistry, 30, 4985-4990.
[Desilva 1996] Desilva, M.G.; Lu, J.; Donadel, G.; Modi, W.S.; Xie, H.; Notkins, A.L.; Lan, M.S. Characterization and chromosomal localization of a new protein disulfide isomerase, PDIp, highly expressed in human pancreas (1996), DNA Cell Biol., 15, 9-16.
[Martin 1993] Martin, J.L.; Bardwell, J.C.A.; Kuriyan, J. Crystal structure of the DsbA protein required for disulfide bond formation in vivo (1993), Nature, 365, 464-467.
[Kainuma 1995] Kainuma, K.; Ookura, T.; Kawamura, Y. Purification and characterization of protein disulfide isomerase from soybean (1995), J. Biochem., 117, 208-215.
[Lebeche 1994] Lebeche, D.; Lucero, H.A.; Kaminer, B. Calcium binding properties of rabbit liver protein disulfide isomerase (1994), Biochem. Biophys. Res. Commun., 202, 556-561.
[Webster 1995] Webster, P.A.; Pioli, D.; Tuite, M.F.; Freedman, R.B. Properties and cellular functions of related yeast ER proteins protein disulphide-isomerase and Eug1p (1995), Biochem. Soc. Trans., 23, 66S.
[Parry 1995] Parry, J.W.I.; Clark, J.R.; Tuite, M.F.; Freedman, R.B. The expression in E. coli and purification of isolated non-thioredoxin-like domains of human PDI (1995), Biochem. Soc. Trans., 23, 71S.
[Myllylä 1983] Myllylä, R.; Koivu, J.; Pihlajaniemi, T.; Kivirikko, K.I. Protein disulphide-isomerase activity in various cells synthesizing collagen (1983), Eur. J. Biochem., 134, 7-11.
[Hawkins 1991] Hawkins, H.C.; Freedman, R.B. The reactivities and ionization properties of the active-site dithiol groups of mammalian protein disulphide-isomerase (1991), Biochem. J., 275, 335-339.
[Kaska 1990] Kaska, D.D.; Kivirikko, K.I.; Myllylä, R. Purification and characterization of protein disulfide-isomerase from the unicellular green alga Chlamydomonas reinhardii (1990), Biochem. J., 268, 63-68.
[Safran 1991] Safran, M.; Leonard, J.L. Characterization of a N-bromoacetyl-L-thyroxine affinity-labeled 55-kilodalton protein as protein disulfide isomerase in cultured glial cells (1991), Endocrinology, 129, 2011-2016.
[Gilbert 1998] Gilbert, H.F. Protein disulfide isomerase (1998), Methods Enzymol., 290, 26-50.
[Kajino 1998] Kajino, T.; Miyazaki, C.; Asami, O.; Hirai, M.; Yamada, Y.; Udaka, S. Thermophilic fungal protein disulfide isomerase (1998), Methods Enzymol., 290, 50-59.
[Wunderlich 1993] Wunderlich, M.; Jaenicke, R.; Glockshuber, R. The redox properties of protein disulfide isomerase (DsbA) of Escherichia coli results from a tense conformation of its oxidized form (1993), J. Mol. Biol., 233, 559-566.
[Mizunaga 1990] Mizunaga, T.; Katakura, Y.; Miura, T.; Maruyama, Y. Purification and characterization of yeast protein disulfide isomerase (1990), J. Biochem., 108, 846-851.
[Shevchik 1994] Shevchik, V.E.; Condemine, G.; Robert-Baudouy, J. Characterization of DsbC, a periplasmic protein of Erwinia chrysantemi and Escherichia coli with disulfide isomerase activity (1994), EMBO J., 13, 2007-2012.
[Missiakas 1995] Missiakas, D.; Schwager, F.; Raina, S. Identification and characterization of a new disulfide isomerase-like protein (DsbD) in Escherichia coli (1995), EMBO J., 14, 3415-3424.
[Kaderbhai 1985] Kaderbhai, M.A.; Austen, B.M. Studies on the formation of intrachain disulphide bonds in newly biosynthesised bovine prolactin (1985), Eur. J. Biochem., 153, 167-178.
[Drazic 1977] Drazic, M.; Cottrell, R.C. Some properties of the membrane-bound and solubilised forms of the protein disulphide isomerase of rat liver microsomes (1977), Biochim. Biophys. Acta, 484, 476-485.
[Tasanen 1988] Tasanen, K.; Parkkonen, T.; Chow, L.T.; Kivirikko, K.I.; Pihlajaniemi, T. Characterization of the human gene for a polypeptide that acts both as the beta subunit of prolyl 4-hydroxylase and as protein disulfide isomerase (1988), J. Biol. Chem., 263, 16218-16224.
[Mandel 1993] Mandel, R.; Ryser, H.J.P.; Ghani, F.; Wu, M.; Peak, D. Inhibition of a reductive function of the plasma membrane by bacitracin and antibodies against protein disulfide-isomerase (1993), Proc. Natl. Acad. Sci. USA, 90, 4112-4116.
[Elliott 1998] Elliott, J.G.; Oliver, J.D.; Volkmer, J.; Zimmermann, R.; High.S. In vitro characterisation of the interaction between newly synthesised proteins and a pancreatic isoform of protein disulphide isomerase (1998), Eur. J. Biochem., 252, 372-377.
[Guthapfel 1996] Guthapfel, R.; Gueguen, P.; Quemeneur, E. Reexamination of hormone-binding properties of protein disulfide-isomerase (1996), Eur. J. Biochem., 242, 315-319.
[Tsibris 1989] Tsibris, J.C.M.; Hunt, L.T.; Ballejo, G.; Barker, W.C.; Toney, L.J.; Spellacy, W.N. Selective inhibition of protein disulfide isomerase by estrogens (1989), J. Biol. Chem., 264, 13967-13970.
[Horiuchi 1989] Horiuchi, R.; Yamauchi, K.; Hayashi, H.; Koya, S.; Takeuchi, Y.; Kato, K.; Kobayashi, M.; Takikawa, H. Purification and characterization of 55-kDa protein with 3,5,3'-triiodo-L-thyronine-binding activity and protein disulfide-isomerase activity from beef liver membrane (1989), Eur. J. Biochem., 183, 529-538.
[Noiva 1994] Noiva, R. Enzymatic catalysis of disulfide formation (1994), Protein Expr. Purif., 5, 1-13.
[Ohba 1977] Ohba, H.; Harano, T.; Omura, T. Presence of two different types of protein-disulphide isomerase on cytoplasmic and luminal surfaces of endoplasmic reticulum of rat liver (1977), Biochem. Biophys. Res. Commun., 77, 830-836.
[Kivirikko 1987] Kivirikko, K.I.; Myllylä, R. Recent developments in posttranslational modification: intracellular processing (1987), Methods Enzymol., 144, 96-114.
[Wang 1999] Wang, X.Q.; Gui, L.L.; Dai, Y.; Wang, C.C.; Chang, W.R.; Liang, D.C. Purification, crystallization and preliminary crystallographic studies on the N-terminal fragment of human protein disulfide isomerase (1999), Acta Crystallogr. Sect. D, 55, 1958-1960.
[Milev 1999] Milev, Y.; Essex, D.W. Protein disulfide isomerase catalyzes the formation of disulfide-linked complexes of thrombospondin-1 with thrombin-antithrombin III (1999), Arch. Biochem. Biophys., 361, 120-126.
[Churchich 1999] Churchich, J.E. Retinol, a probe of conformational changes in protein disulfide isomerase (1999), Biochem. Biophys. Res. Commun., 261, 41-45.
[Horibe 2001] Horibe, T.; Nagai, H.; Sakakibara, K.; Hagiwara, Y.; Kikuchi, M. Ribostamycin inhibits the chaperone activity of protein disulfide isomerase (2001), Biochem. Biophys. Res. Commun., 289, 967-972.
[Narindrasorasak 2003] Narindrasorasak, S.; Yao, P.; Sarkar, B. Protein disulfide isomerase, a multifunctional protein chaperone, shows copper-binding activity (2003), Biochem. Biophys. Res. Commun., 311, 405-414.
[Essex 2001] Essex, D.W.; Li, M.; Miller, A.; Feinman, R.D. Protein disulfide isomerase and sulfhydryl-dependent pathways in platelet activation (2001), Biochemistry, 40, 6070-6075.
[Churchich 2000] Churchich, J.E.; Lee, K.S. A catalytic site of protein disulfide isomerase probed with adenosine-5'-triphosphate analogs (2000), Biochim. Biophys. Acta, 1479, 293-302.
[Katiyar 2001] Katiyar, S.; Till, E.A.; Lennarz, W.J. Studies on the function of yeast protein disulfide isomerase in renaturation of proteins (2001), Biochim. Biophys. Acta, 1548, 47-56.
[Mayumi 2000] Mayumi, S.; Azuma, A.; Kobayashi, H.; Sodeoka, M.; Yano, K.; Sugimoto, S.; Endo, Y.; Hashimoto, Y. Identification of protein disulfide isomerase as a phorbol ester-binding protein (2000), Biol. Pharm. Bull., 23, 1111-1113.
[Lumb 2002] Lumb, R.A.; Bulleid, N.J. Is protein disulfide isomerase a redox-dependent molecular chaperone? (2002), EMBO J., 21, 6763-6770.
[Darby 1999] Darby, N.J.; van Straaten, M.; Penka, E.; Vincentelli, R.; Kemmink, J. Identifying and characterizing a second structural domain of protein disulfide isomerase (1999), FEBS Lett., 448, 167-172.
[Fujita 2001] Fujita, N.; Yoshida, M. Efficient folding of the insect neuropeptide eclosion hormone by protein disulfide isomerase (2001), J. Biochem., 130, 575-580.
[Horibe 2002] Horibe, T.; Yosho, C.; Okada, S.; Tsukamoto, M.; Nagai, H.; Hagiwara, Y.; Tujimoto, Y.; Kikuchi, M. The chaperone activity of protein disulfide isomerase is affected by cyclophilin B and cyclosporin A in vitro (2002), J. Biochem., 132, 401-407.
[Knodler 1999] Knodler, L.A.; Noiva, R.; Mehta, K.; McCaffery, J.M.; Aley, S.B.; Svard, S.G.; Nystul, T.G.; Reiner, D.S.; Silberman, J.D.; Gillin, F.D. Novel protein-disulfide isomerases from the early-diverging protist Giardia lamblia (1999), J. Biol. Chem., 274, 29805-29811.
[Lucero 1999] Lucero, H.A.; Kaminer, B. The role of calcium on the activity of ERcalcistorin/protein-disulfide isomerase and the significance of the C-terminal and its calcium binding. A comparison with mammalian protein-disulfide isomerase (1999), J. Biol. Chem., 274, 3243-3251.
[Cheung 1999] Cheung, P.Y.; Churchich, J.E. Recognition of protein substrates by protein-disulfide isomerase. A sequence of the b' domain responds to substrate binding (1999), J. Biol. Chem., 274, 32757-32761.
[Langenbach 1999] Langenbach, K.J.; Sottile, J. Identification of protein-disulfide isomerase activity in fibronectin (1999), J. Biol. Chem., 274, 7032-7038.
[Klappa 2000] Klappa, P.; Koivunen, P.; Pirneskoski, A.; Karvonen, P.; Ruddock, L.W.; Kivirikko, K.I.; Freedman, R.B. Mutations that destabilize the a' domain of human protein-disulfide isomerase indirectly affect peptide binding (2000), J. Biol. Chem., 275, 13213-13218.
[Nardai 2001] Nardai, G.; Braun, L.; Csala, M.; Mile, V.; Csermely, P.; Benedetti, A.; Mandl, J.; Banhegyi, G. Protein-disulfide isomerase- and protein thiol-dependent dehydroascorbate reduction and ascorbate accumulation in the lumen of the endoplasmic reticulum (2001), J. Biol. Chem., 276, 8825-8828.
[Winter 2002] Winter, J.; Klappa, P.; Freedman, R.B.; Lilie, H.; Rudolph, R. Catalytic activity and chaperone function of human protein-disulfide isomerase are required for the efficient refolding of proinsulin (2002), J. Biol. Chem., 277, 310-317.
[Gallina 2002] Gallina, A.; Hanley, T.M.; Mandel, R.; Trahey, M.; Broder, C.C.; Viglianti, G.A.; Ryser, H.J. Inhibitors of protein-disulfide isomerase prevent cleavage of disulfide bonds in receptor-bound glycoprotein 120 and prevent HIV-1 entry (2002), J. Biol. Chem., 277, 50579-50588.
[Schwaller 2003] Schwaller, M.; Wilkinson, B.; Gilbert, H.F. Reduction-reoxidation cycles contribute to catalysis of disulfide isomerization by protein-disulfide isomerase (2003), J. Biol. Chem., 278, 7154-7159.
[Kemmink 1999] Kemmink, J.; Dijkstra, K.; Mariani, M.; Scheek, R.M.; Penka, E.; Nilges, M.; Darby, N.J. The structure in solution of the b domain of protein disulfide isomerase (1999), J. Biomol. NMR, 13, 357-368.
[VanderWaal 2002] VanderWaal, R.P.; Spitz, D.R.; Griffith, C.L.; Higashikubo, R.; Roti Roti, J.L. Evidence that protein disulfide isomerase (PDI) is involved in DNA-nuclear matrix anchoring (2002), J. Cell. Biochem., 85, 689-702.
[Westphal 1999] Westphal, V.; Darby, N.J.; Winther, J.R. Functional properties of the two redox-active sites in yeast protein disulfide isomerase in vitro and in vivo (1999), J. Mol. Biol., 286, 1229-1239.
[Shin 2000] Shin, H.C.; Scheraga, H.A. Catalysis of the oxidative folding of bovine pancreatic ribonuclease A by protein disulfide isomerase (2000), J. Mol. Biol., 300, 995-1003.
[Wang 2002] Wang, C.C. Protein disulfide isomerase as an enzyme and a chaperone in protein folding (2002), Methods Enzymol., 348, 66-75.
[Kimura 2004] Kimura, T.; Hosoda, Y.; Kitamura, Y.; Nakamura, H.; Horibe, T.; Kikuchi, M. Functional differences between human and yeast protein disulfide isomerase family proteins (2004), Biochem. Biophys. Res. Commun., 320, 359-365.
[Bellisola 2004] Bellisola, G.; Fracasso, G.; Ippoliti, R.; Menestrina, G.; Rosen, A.; Solda, S.; Udali, S.; Tomazzolli, R.; Tridente, G.; Colombatti, M. Reductive activation of ricin and ricin A-chain immunotoxins by protein disulfide isomerase and thioredoxin reductase (2004), Biochem. Pharmacol., 67, 1721-1731.
[Tian 2006] Tian, G.; Xiang, S.; Noiva, R.; Lennarz, W.J.; Schindelin, H. The crystal structure of yeast protein disulfide isomerase suggests cooperativity between its active sites (2006), Cell, 124, 61-73.
[Xiao 2004] Xiao, R.; Wilkinson, B.; Solovyov, A.; Winther, J.R.; Holmgren, A.; Lundstrom-Ljung, J.; Gilbert, H.F. The contributions of protein disulfide isomerase and its homologues to oxidative protein folding in the yeast endoplasmic reticulum (2004), J. Biol. Chem., 279, 49780-49786.
[Wilkinson 2005] Wilkinson, B.; Xiao, R.; Gilbert, H.F. A structural disulfide of yeast protein-disulfide isomerase destabilizes the active site disulfide of the N-terminal thioredoxin domain (2005), J. Biol. Chem., 280, 11483-11487.
[Hiniker 2005] Hiniker, A.; Collet, J.F.; Bardwell, J.C. Copper stress causes an in vivo requirement for the Escherichia coli disulfide isomerase DsbC (2005), J. Biol. Chem., 280, 33785-33791.
[Solovyov 2004] Solovyov, A.; Gilbert, H.F. Zinc-dependent dimerization of the folding catalyst, protein disulfide isomerase (2004), Protein Sci., 13, 1902-1907.
[Mouray 2007] Mouray, E.; Moutiez, M.; Girault, S.; Sergheraert, C.; Florent, I.; Grellier, P. Biochemical properties and cellular localization of Plasmodium falciparum protein disulfide isomerase (2007), Biochimie, 89, 337-346.
[Hiroi 2006] Hiroi, T.; Okada, K.; Imaoka, S.; Osada, M.; Funae, Y. Bisphenol A binds to protein disulfide isomerase and inhibits its enzymatic and hormone-binding activities (2006), Endocrinology, 147, 2773-2780.
[Pedone 2006] Pedone, E.; Limauro, D.; D'Alterio, R.; Rossi, M.; Bartolucci, S. Characterization of a multifunctional protein disulfide oxidoreductase from Sulfolobus solfataricus (2006), FEBS J., 273, 5407-5420.
[Liao 2007] Liao, M.; Hatta, T.; Umemiya, R.; Huang, P.; Jia, H.; Gong, H.; Zhou, J.; Nishikawa, Y.; Xuan, X.; Fujisaki, K. Identification of three protein disulfide isomerase members from Haemaphysalis longicornis tick (2007), Insect Biochem. Mol. Biol., 37, 641-654.
[Versteeg 2007] Versteeg, H.H.; Ruf, W. Tissue factor coagulant function is enhanced by protein-disulfide isomerase independent of oxidoreductase activity (2007), J. Biol. Chem., 282, 25416-25424.
[Hong 2007] Hong, B.X.; Soong, L. Identification and enzymatic activities of four protein disulfide isomerase (PDI) isoforms of Leishmania amazonensis (2007), Parasitol. Res., 102, 437-446.
[Kozlov 2006] Kozlov, G.; Maattanen, P.; Schrag, J.D.; Pollock, S.; Cygler, M.; Nagar, B.; Thomas, D.Y.; Gehring, K. Crystal structure of the bb domains of the protein disulfide isomerase ERp57 (2006), Structure, 14, 1331-1339.
[Rancy 2008] Rancy, P.C.; Thorpe, C. Oxidative protein folding in vitro: a study of the cooperation between quiescin-sulfhydryl oxidase and protein disulfide isomerase (2008), Biochemistry, 47, 12047-12056.
[Wang 2009] Wang, L.; Li, S.J.; Sidhu, A.; Zhu, L.; Liang, Y.; Freedman, R.B.; Wang, C.C. Reconstitution of human Ero1-Lalpha/protein-disulfide isomerase oxidative folding pathway in vitro: position-dependent difference in role between the a and a' domains of protein disulfide isomerase (2009), J. Biol. Chem., 284, 199-206.
[Goo 2008b] Goo, T.W.; Yun, E.Y.; Kim, S.W.; Choi, K.H.; Kang, S.W.; Shin, K.; Yu, K.; Kwon, O. Domain a' of Bombyx mori protein disulfide isomerase has chaperone activity (2008), Z. Naturforsch. C, 63, 435-439.
[Denisov 2009] Denisov, A.Y.; Maeaettaenen, P.; Dabrowski, C.; Kozlov, G.; Thomas, D.Y.; Gehring, K. Solution structure of the bb domains of human protein disulfide isomerase (2009), FEBS J., 276, 1440-1449.
[Fernandes 2011] Fernandes, M.M.; Gomes, A.C.; Vasconcelos, A.; Munteanu, F.D.; Tzanov, T.; Goncalves, M.S.; End, N.; Schoening, K.U.; Guebitz, G.M.; Cavaco-Paulo, A. Protein disulphide isomerase-assisted functionalization of keratin-based matrices (2011), Appl. Microbiol. Biotechnol., 90, 1311-1321.
[Ramos 2011] Ramos, M.A.; Mares, R.E.; Magana, P.D.; Rivas, I.D.; Melendez-Lopez, S.G. Entamoeba histolytica: biochemical characterization of a protein disulfide isomerase (2011), Exp. Parasitol., 128, 76-81.
[Wang 2010] Wang, C.; Chen, S.; Wang, X.; Wang, L.; Wallis, A.K.; Freedman, R.B.; Wang, C.C. Plasticity of human protein disulfide isomerase: evidence for mobility around the X-linker region and its functional significance (2010), J. Biol. Chem., 285, 26788-26797.
[Sobierajska 2014] Sobierajska, K.; Skurzynski, S.; Stasiak, M.; Kryczka, J.; Cierniewski, C.S.; Swiatkowska, M. Protein disulfide isomerase directly interacts with beta-actin Cys374 and regulates cytoskeleton reorganization (2014), J. Biol. Chem., 289, 5758-5773.
[Freedman 2017] Freedman, R.B.; Desmond, J.L.; Byrne, L.J.; Heal, J.W.; Howard, M.J.; Sanghera, N.; Walker, K.L.; Wallis, A.K.; Wells, S.A.; Williamson, R.A.; Roemer, R.A. Something in the way she moves The functional significance of flexibility in the multiple roles of protein disulfide isomerase (PDI) (2017), Biochim. Biophys. Acta, 1865, 1383-1394 .
[Watanabe 2014] Watanabe, M.M.; Laurindo, F.R.; Fernandes, D.C. Methods of measuring protein disulfide isomerase activity a critical overview (2014), Front. Chem., 2, 73 .
[Selles 2017] Selles, B.; Zannini, F.; Couturier, J.; Jacquot, J.P.; Rouhier, N. Atypical protein disulfide isomerases (PDI) Comparison of the molecular and catalytic properties of poplar PDI-A and PDI-M with PDI-L1A (2017), PLoS ONE, 12, e0174753 .